Operon: yehE
Species: Escherichia coli K-12 MG1655
Database: RegulonDB 14.5
Location: 2192515-2192796, reverse strand
Promoter sequences: the transcription start is the capital letter

Genes in order:
1. yehE (b2112): DUF2574 domain-containing protein YehE

Transcription units:
- yehE; activated by ppGpp; repressed by Nac, GlaR. Weak evidence.
